Organism: Homo sapiens

Regulation collected from pathway and interaction resources:
1. Binding partners, no direction known: VIM [HPRD, SPIKE; PMID 15383276, 16713569]

Intercellular roles and location: intracellular, transmembrane, transmembrane predicted

Target: ARMCX2
Identifier: Q7L311
Protein name: Armadillo repeat-containing X-linked protein 2